Organism: Streptococcus equi subsp. equi (strain 4047)

Sub-pathway: S-adenosyl-L-methionine from L-methionine
Step 1 of 1: S-adenosylmethionine synthase, gene metK (SEQ_0706), UniProt C0M9M7, EC 2.5.1.6
  L-methionine + ATP + H2O = S-adenosyl-L-methionine + phosphate + diphosphate [RHEA:21080]
  Cofactors: Mg(2+), K(+)
  Location: Cytoplasm
  Evidence for the pathway: by sequence model

Pathway: S-adenosyl-L-methionine biosynthesis (amino-acid biosynthesis) in Streptococcus equi subsp. equi (strain 4047).
